One subsystem of iECP_1309, a genome-scale metabolic model of Escherichia coli 536: 384 reactions.

Boundary reactions, extracellular space, leaves the system: Adenine; Adenosine; Adenosylcobalamin; Agmatine; Silver; O-Acetyl-L-serine; 2-Oxoglutarate; Beta-Alanine; D-Alanine; L-Alanine; (R)-Propane-1,2-diol; D-Alanyl-D-alanine; (S)-Propane-1,2-diol; D-Allose; 1,4-alpha-D-glucan; Allantoin; 1,5-Diaminopentane; 2',3'-Cyclic AMP; Ferrichrome; Ferrichrome minus Fe(III); 2',3'-Cyclic CMP; AMP; 2',3'-Cyclic GMP; 2',3'-Cyclic UMP; Fe-enterobactin; Generic ferrioxamine-Fe-III; Ferroxamine minus Fe(3); Formate; D-Fructose; Fructoselysine; D-Fructuronate; L-Fucose; Fumarate; Fusidic acid; 2,3-diaminopropionate; Meso-2,6-Diaminoheptanedioate; 2-Dehydro-3-deoxy-D-gluconate; 3,4-Dihydroxyphenylacetaldehyde; 3 AMP; 3 CMP; Guanosine 3 phosphate; 3-hydroxycinnamic acid; 3-Hydroxypropanoate; 3-(3-hydroxy-phenyl)propionate; D-Glucose 1-phosphate; Sn-Glycero-3-phosphocholine; Sn-Glycero-3-phosphoethanolamine; 3 UMP; 4-Aminobutanoate; N-Acetyl-D-glucosamine(anhydrous)N-Acetylmuramic acid; 4-Hydroxyphenylacetaldehyde; 5-Dehydro-D-gluconate; 5-Methylthio-D-ribose; Glycerophosphoglycerol; Sn-Glycero-3-phospho-1-inositol; Glycerophosphoserine; L-alanine-D-glutamate; D-Glucose 6-phosphate; L-Arabinose; D-Galactose; Beta D-Galactose; Alpha-D-Galactose 1-phosphate; L-alanine-D-glutamate-meso-2,6-diaminoheptanedioate; L-alanine-D-glutamate-meso-2,6-diaminoheptanedioate-D-alanine; L-alanine-L-glutamate; Acetate; Acetoacetate; Acetaldehyde; D-Galactarate; D-Galactonate; L-Galactonate; Galactitol; D-Galacturonate; N-Acetyl-D-galactosamine; Arbutin; N-Acetyl-D-galactosamine 1-phosphate; N-Acetyl-D-glucosamine; N-Acetyl-D-glucosamine 1-phosphate; N-Acetyl-D-mannosamine; D-Glucosamine; D-Glucosamine 6-phosphate; Gamma-butyrobetaine; GDP; N-Acetylmuramate; N-Acetylneuraminate; Aerobactin minus Fe3; D-Gluconate; 4-Amino-4-deoxy-L-arabinose modified core oligosaccharide lipid A; D-Glucarate; Aerobactin; D-Glucuronate; D-Glucuronate 1-phosphate; L-Arginine; L-Glutamine; L-Glutamate; L-Ascorbate; Glycine; D-Glyceraldehyde; L-Asparagine; Glycine betaine; Glycerol; (R)-Glycerate; Glycerol 2-phosphate; Glycerol 3-phosphate; Glycolate; Lipoate; L-Lysine; L-Lyxose; D-Malate; GMP; Guanosine; Oxidized glutathione; L-Malate; Arsenite; Maltose; Maltohexaose; Maltopentaose; Reduced glutathione; GTP; Guanine; Maltotriose; Maltotetraose; Hydrogen; L-Aspartate; Hydrogen peroxide; D-Mannose; D-Mannose 6-phosphate; 2(alpha-D-Mannosyl)-D-glycerate; Hydrogen sulfide; Melibiose; Biotin; Methanol; D-Methionine; Hepta-acylated core oligosaccharide lipid A (E. coli); Hepta-acylated KDO(2)-lipid (A); Hexadecanoate (n-C16:0); Hexadecenoate (n-C16:1); Mercury charged 2; L-Histidine; L-Homoserine; L-Methionine; L-methionine-R-sulfoxide; L-Methionine Sulfoxide; Minocycline; Hexanoate (n-C6:0); Hypoxanthine; Butyrate (n-C4:0); L-Idonate; L-Isoleucine; Myo-Inositol hexakisphosphate.

Boundary reactions, extracellular space, leaves the system: S-Methyl-L-methionine; Butanesulfonate; D-Mannitol; IMP; Indole; Myo-Inositol; Inosine; Methanesulfonate; Nitrous oxide; Nicotinate; Isethionic acid; Cobinamide; KDO(2)-lipid IV(A); D-Lactate; L-Lactate; Lactose; L-Leucine; KDO(2)-lipid (A); NMN; Nitric oxide; Nitrite; Nitrate; Novobiocin; (O16 antigen)x4 core oligosaccharide lipid A; Cold adapted KDO(2)-lipid (A); Cadmium; Superoxide anion; Sulfoacetate; Octadecanoate (n-C18:0); D-tartrate; Octadecenoate (n-C18:1); Cys Gly; Octanoate (n-C8:0); Ornithine; Orotate; L-tartrate; Taurine; Thiocyanate; Thiamin; Phenylacetaldehyde; Phenethylamine; Choline; L-Phenylalanine; Protoheme; L-Threonine; L-Threonine O-3-phosphate; Thymine; (R)-Pantothenate; Propionate (n-C3:0); Thymidine; Trimethylamine; Trimethylamine N-oxide; Trehalose; Propanal; Phenylpropanoate; Phosphonate; L-Proline; L-Tryptophan; N,N'-diacetylchitobiose; L-Prolinylglycine; Citrate; Psicoselysine; O-Phospho-L-serine; Thiosulfate; Tetradecanoate (n-C14:0); Tetradecenoate (n-C14:1); Putrescine; Pyridoxamine; Pyridoxal; Tetracycline; Pyridoxine; Tyramine; Chloramphenicol; L-Tyrosine; Phosphotyrosine; Pyruvate; Quinate; CMP; Alpha-D-Ribose 5-phosphate; UDP-N-acetyl-D-glucosamine; UDP-N-acetyl-D-galactosamine; Rifampin; D-Ribose; L-Rhamnose; UDPglucose; UDPgalactose; UDP-D-glucuronate; UMP; Uracil; D-Sorbitol; D-Serine; L-Serine; Urea; Shikimate; Uridine; L-Valine; Sulfur dioxide; Core oligosaccharide lipid A; Sulfite; Xanthine; Xanthosine 5'-phosphate; Xanthosine; D-Xylose; Spermidine; L-Xylulose; Core oligosaccharide lipid A diphosphate; Succinate; Sucrose; Coprogen; Coprogen unloaded (no Fe(III)); L-Carnitine; D-Carnitine; Cytosine; Cu+; Hydrogen cyanide; Cyanate; D-Cysteine; L-Cysteine; Cytidine; Deoxyadenosine; DAMP; Decanoate (n-C10:0); DCMP; Deoxycytidine; Dodecanoate (n-C12:0); DGMP; Deoxyguanosine; Dihydroxyacetone; DIMP C10H12N4O7P; Deoxyinosine; Dimethyl sulfide; Dimethyl sulfoxide; Dopamine; Doxorubicin; DTMP; DUMP; Deoxyuridine; (enterobacterial common antigen)x4 core oligosaccharide lipid A; Phosphoethanolamine KDO(2)-lipid (A); Enterochelin; Ethanolamine; Ethanesulfonate; Ethanol; D-Fructose 6-phosphate; Formaldehyde; Fe(III)dicitrate; Ferric 2,3-dihydroxybenzoylserine; Fe(III)hydroxamate; Fe(III)hydoxamate, unloaded; 2-Aminoethylphosphonate.

Boundary reactions, extracellular space, leaves the system: Isocitrate; Cellobiose; Benzoate; Salmochelin-SX; Cis-Aconitate; Ferrioxamine-B; Tricarballylate; Trithionate; 4-Hydroxy-L-threonine; Ferrioxamine-E; Phosphoenolpyruvate; O-antigen-x20-core-oligosaccharide-lipid-A; 2-3-dihydroxybenzoylserine trimer; 4-Hydroxyphenylacetate; Tetrathionate; 4-Aminobenzoate; Salmochelin-S4; D-Tagatose; D-Arabitol; Residual-atoms-of-reaction-DMBZIDSYN; Oxaloacetate; Salmochelin-S2-Fe-III; Ferrioxamine-E-fe; L Cystine; 2-3-dihydroxybenzoylserine trimer-Fe-III; Iron; KO-KDO-LIPID A; Deoxyribose; 3 Hydroxyphenylacetic acid; Ferrioxamine-B-fe; Salmochelin-S4-Fe-III; D-Glycerate 2-phosphate; O6 antigen x4 core oligosaccharide lipid A; Formamide; Salmochelin-S2; Membrane LPS mixture; 3 Nitrotyramine; N Ribosylnicotinamide; 6 Aminopenicillanic acid; D Arabinose; Aminoimidazole-riboside; 4 Hydroxyphenylacetic acid; Penicillin G; 1-deoxy-D-xylulose; Phenylacetic acid; 3-Phospho-D-glycerate; Salicin; D Galactosamine; Raffinose; Undecaprenyl diphosphate galactose-rhamnose-mannose-abequose; Ferrioxamine-G-fe; Undecaprenyl diphosphate galactose-rhamnose-mannose-abequose-acetyl; L-gulonate; Ferrioxamine-G; Diacetyl C4H6O2; R R 2 3 Butanediol C4H10O2; 1,3-Propanediol; Ribitol.

Boundary reactions, extracellular space, both ways: D-Glucose; H+; H2O; Magnesium; Manganese; Molybdate; Calcium; Sodium; Potassium; Ammonium; Nickel; Cob(I)alamin; O2; Phosphate; Chloride; Tungstate; CO2; Selenate; Co2+; Selenite; Sulfate; Zinc; Copper; Fe2+; Iron (Fe3+).

Boundary reactions, extracellular space, closed by default: Chitobiose.

Subsystem: Extracellular exchange